Estrogen regulates Delta-Notch signaling pathway of osteoclasts
Proteomic Analysis of Estrogen-Mediated Signal Transduction in Osteoclasts Formation. Qi Xiong, et al. Biomed Res Int. 2015;2015:596789. PMC4450280, F8

Estrogen regulates Delta-Notch signaling pathway of osteoclasts. Grey boxes indicate proteins not identified in our study; green boxes indicate downregulated proteins; red boxes indicate upregulated proteins.

Possible Homo sapiens genes, matched automatically to the figure's text: NOTCH1, ADAM10, NCOR2, RELA, NOTCH2, GSK3B
